STX2: innate immunity interactions
Curated in InnateDB. Organism: Homo sapiens.

Complex of 5 interactors (physical association). anti bait coimmunoprecipitation, blood platelet, PMID 25244094
LMNA interacts with STX2 (physical association; STX2 dna). chromatin immunoprecipitation assay, fibroblast of dermis, dermis, PMID 24782521